Reaction: 2 D-mannose = 1,4-beta-D-Mannan + H2O
Not balanced or not checked.
Compounds:
- D-mannose (MNXM1364107; chebi:4208), C6H12O6, charge 0, SMILES OC[C@H]1OC(O)[C@@H](O)[C@@H](O)[C@@H]1O
- 1,4-beta-D-Mannan (MNXM741564; seedM:cpd12120)
- H2O (WATER; mnx:WATER), H2O, charge 0, SMILES [H]O[H]

The same reaction in each source database:
- ModelSEED: H2O + 1,4-beta-D-Mannan = 2 D-Mannose

Names: beta-D-mannan hydrolases; R01332; beta-mannosidase; mannan endo-1,4-beta-mannosidase
EC numbers: 3.2.1.25 (beta-mannosidase); 3.2.1.78 (mannan endo-1,4-beta-mannosidase)
Source identifiers: ModelSEED rxn15182
MetaNetX MNXR173187
